iEKO11_1354: Transport, Inner Membrane (part 2 of 2)
Organism: Escherichia coli KO11FL
329 reactions and 244 genes.

171. KDO(2)-lipid IV A transport via ABC system (periplasm)
   ATP [cytosol] + H2O [cytosol] + KDO(2)-lipid IV(A) [cytosol] => ADP [cytosol] + H+ [cytosol] + KDO(2)-lipid IV(A) [periplasm] + Phosphate [cytosol]
   Genes: EKO11_2916

172. Maltotriose transport via ABC system (periplasm), EC 3.6.3
   ATP [cytosol] + H2O [cytosol] + Maltotriose [periplasm] => ADP [cytosol] + H+ [cytosol] + Maltotriose [cytosol] + Phosphate [cytosol]
   Genes: EKO11_4289 and EKO11_4290 and EKO11_4291 and EKO11_4287

173. Maltotetraose transport via ABC system (periplasm), EC 3.6.3
   ATP [cytosol] + H2O [cytosol] + Maltotetraose [periplasm] => ADP [cytosol] + H+ [cytosol] + Maltotetraose [cytosol] + Phosphate [cytosol]
   Genes: EKO11_4289 and EKO11_4290 and EKO11_4291 and EKO11_4287

174. Maltose transport via ABC system (periplasm), EC 3.6.3.19
   ATP [cytosol] + H2O [cytosol] + Maltose [periplasm] => ADP [cytosol] + H+ [cytosol] + Maltose [cytosol] + Phosphate [cytosol]
   Genes: EKO11_4289 and EKO11_4290 and EKO11_4291 and EKO11_4287

175. Maltose transport via PEP:Pyr PTS (periplasm)
   Maltose [periplasm] + Phosphoenolpyruvate [cytosol] => Maltose 6'-phosphate [cytosol] + Pyruvate [cytosol]
   Genes: EKO11_1311 and EKO11_2155 and EKO11_1313 and EKO11_1312

176. L-alanyl-D-glutamate transport in via proton symport (periplasm)
   L-alanine-D-glutamate [periplasm] + H+ [periplasm] => L-alanine-D-glutamate [cytosol] + H+ [cytosol]
   Genes: EKO11_2140 or EKO11_0247 or EKO11_4188 or EKO11_3170

177. Mannose-6-phosphate transport via phosphate antiport (periplasm)
   D-Mannose 6-phosphate [periplasm] + 2 Phosphate [cytosol] => D-Mannose 6-phosphate [cytosol] + 2 Phosphate [periplasm]
   Genes: EKO11_0037

178. 2-O-alpha-mannosyl-D-glycerate transport via PEP:Pyr PTS (periplasm)
   2(alpha-D-Mannosyl)-D-glycerate [periplasm] + Phosphoenolpyruvate [cytosol] => 2(alpha-D-Mannosyl-6-phosphate)-D-glycerate [cytosol] + Pyruvate [cytosol]
   Genes: EKO11_3149 and EKO11_1313 and EKO11_1312

179. D-mannose transport via PEP:Pyr PTS (periplasm)
   D-Mannose [periplasm] + Phosphoenolpyruvate [cytosol] => D-Mannose 6-phosphate [cytosol] + Pyruvate [cytosol]
   Genes: EKO11_1955 and EKO11_1954 and EKO11_1953 and EKO11_1313 and EKO11_1312

180. L-alanyl-L-glutamate transport in via proton symport (periplasm)
   L-alanine-L-glutamate [periplasm] + H+ [periplasm] => L-alanine-L-glutamate [cytosol] + H+ [cytosol]
   Genes: EKO11_2140 or EKO11_0247 or EKO11_4188 or EKO11_3170

181. L-Lyxose transport via proton symport (periplasm)
   H+ [periplasm] + L-Lyxose [periplasm] => H+ [cytosol] + L-Lyxose [cytosol]
   Genes: EKO11_4449

182. D-Malate transport via proton symport (2 H) (periplasm)
   2 H+ [periplasm] + D-Malate [periplasm] => 2 H+ [cytosol] + D-Malate [cytosol]
   Genes: EKO11_0211

183. Maltohexaose transport via ABC system (periplasm)
   ATP [cytosol] + H2O [cytosol] + Maltohexaose [periplasm] => ADP [cytosol] + H+ [cytosol] + Maltohexaose [cytosol] + Phosphate [cytosol]
   Genes: EKO11_4289 and EKO11_4290 and EKO11_4291 and EKO11_4287

184. Maltopentaose transport via ABC system (periplasm)
   ATP [cytosol] + H2O [cytosol] + Maltopentaose [periplasm] => ADP [cytosol] + H+ [cytosol] + Maltopentaose [cytosol] + Phosphate [cytosol]
   Genes: EKO11_4289 and EKO11_4290 and EKO11_4291 and EKO11_4287

185. Methanol reversible transport via diffusion (periplasm)
   Methanol [periplasm] <=> Methanol [cytosol]
   Genes: none (spontaneous)

186. L-leucine transport via ABC system (periplasm)
   ATP [cytosol] + H2O [cytosol] + L-Leucine [periplasm] => ADP [cytosol] + H+ [cytosol] + L-Leucine [cytosol] + Phosphate [cytosol]
   Genes: (EKO11_0289 and EKO11_0288 and EKO11_0286 and EKO11_0281 and EKO11_0287) or (EKO11_0289 and EKO11_0288 and EKO11_0286 and EKO11_0285 and EKO11_0287)

187. L-leucine reversible transport via proton symport (periplasm)
   H+ [periplasm] + L-Leucine [periplasm] <=> H+ [cytosol] + L-Leucine [cytosol]
   Genes: EKO11_3448

188. D-methionine transport via ABC system (periplasm)
   ATP [cytosol] + H2O [cytosol] + D-Methionine [periplasm] => ADP [cytosol] + H+ [cytosol] + D-Methionine [cytosol] + Phosphate [cytosol]
   Genes: EKO11_3719 and EKO11_3718 and EKO11_3720

189. L-methionine S-oxide transport via ABC system (periplasm)
   ATP [cytosol] + H2O [cytosol] + L-Methionine Sulfoxide [periplasm] => ADP [cytosol] + H+ [cytosol] + L-Methionine Sulfoxide [cytosol] + Phosphate [cytosol]

190. L-methionine R-oxide transport via ABC system (periplasm)
   ATP [cytosol] + H2O [cytosol] + L-methionine-R-sulfoxide [periplasm] => ADP [cytosol] + H+ [cytosol] + L-methionine-R-sulfoxide [cytosol] + Phosphate [cytosol]

191. L-methionine transport via ABC system (periplasm)
   ATP [cytosol] + H2O [cytosol] + L-Methionine [periplasm] => ADP [cytosol] + H+ [cytosol] + L-Methionine [cytosol] + Phosphate [cytosol]
   Genes: EKO11_3719 and EKO11_3718 and EKO11_3720

192. Methanesulfonate transport via ABC system (periplasm)
   ATP [cytosol] + H2O [cytosol] + Methanesulfonate [periplasm] => ADP [cytosol] + H+ [cytosol] + Methanesulfonate [cytosol] + Phosphate [cytosol]
   Genes: EKO11_2894 and EKO11_2897 and EKO11_2896

193. Nicotinic acid uptake (periplasm)
   Nicotinate [periplasm] => Nicotinate [cytosol]

194. Lipoate transport via proton symport (periplasm)
   H+ [periplasm] + Lipoate [periplasm] => H+ [cytosol] + Lipoate [cytosol]

195. Mannitol transport via PEP:Pyr PTS (periplasm)
   D-Mannitol [periplasm] + Phosphoenolpyruvate [cytosol] => D-Mannitol 1-phosphate [cytosol] + Pyruvate [cytosol]
   Genes: EKO11_0124 and EKO11_1313 and EKO11_1312

196. Manganese (Mn+2) transport in via proton symport (periplasm)
   H+ [periplasm] + Manganese [periplasm] => H+ [cytosol] + Manganese [cytosol]
   Genes: EKO11_1327

197. NMN permease (periplasm)
   NMN [periplasm] => NMN [cytosol]
   Genes: EKO11_3135

198. NMN transport via NMN glycohydrolase (periplasm), EC 3.2.2.14
   H2O [cytosol] + NMN [periplasm] => H+ [cytosol] + Nicotinamide [cytosol] + Alpha-D-Ribose 5-phosphate [cytosol]

199. Phosphatidylethanolamine transport via ABC system (n-C12:0, periplasm)
   ATP [cytosol] + H2O [cytosol] + Phosphatidylethanolamine (didodecanoyl, n-C12:0) [cytosol] => ADP [cytosol] + H+ [cytosol] + Phosphatidylethanolamine (didodecanoyl, n-C12:0) [periplasm] + Phosphate [cytosol]
   Genes: EKO11_2916

200. Phosphatidylethanolamine transport via ABC system (n-C14:0, periplasm)
   ATP [cytosol] + H2O [cytosol] + Phosphatidylethanolamine (ditetradecanoyl, n-C14:0) [cytosol] => ADP [cytosol] + H+ [cytosol] + Phosphatidylethanolamine (ditetradecanoyl, n-C14:0) [periplasm] + Phosphate [cytosol]
   Genes: EKO11_2916

201. Phosphatidylethanolamine transport via ABC system (n-C14:1, periplasm)
   ATP [cytosol] + H2O [cytosol] + Phosphatidylethanolamine (ditetradec-7-enoyl, n-C14:1) [cytosol] => ADP [cytosol] + H+ [cytosol] + Phosphatidylethanolamine (ditetradec-7-enoyl, n-C14:1) [periplasm] + Phosphate [cytosol]
   Genes: EKO11_2916

202. Phosphatidylethanolamine transport via ABC system (n-C16:0, periplasm)
   ATP [cytosol] + H2O [cytosol] + Phosphatidylethanolamine (dihexadecanoyl, n-C16:0) [cytosol] => ADP [cytosol] + H+ [cytosol] + Phosphatidylethanolamine (dihexadecanoyl, n-C16:0) [periplasm] + Phosphate [cytosol]
   Genes: EKO11_2916

203. Phosphatidylethanolamine transport via ABC system (n-C16:1, periplasm)
   ATP [cytosol] + H2O [cytosol] + Phosphatidylethanolamine (dihexadec-9enoyl, n-C16:1) [cytosol] => ADP [cytosol] + H+ [cytosol] + Phosphatidylethanolamine (dihexadec-9enoyl, n-C16:1) [periplasm] + Phosphate [cytosol]
   Genes: EKO11_2916

204. Phosphatidylethanolamine transport via ABC system (n-C18:0, periplasm)
   ATP [cytosol] + H2O [cytosol] + Phosphatidylethanolamine (dioctadecanoyl, n-C18:0) [cytosol] => ADP [cytosol] + H+ [cytosol] + Phosphatidylethanolamine (dioctadecanoyl, n-C18:0) [periplasm] + Phosphate [cytosol]
   Genes: EKO11_2916

205. Phosphatidylethanolamine transport via ABC system (n-C18:1, periplasm)
   ATP [cytosol] + H2O [cytosol] + Phosphatidylethanolamine (dioctadec-11-enoyl, n-C18:1) [cytosol] => ADP [cytosol] + H+ [cytosol] + Phosphatidylethanolamine (dioctadec-11-enoyl, n-C18:1) [periplasm] + Phosphate [cytosol]
   Genes: EKO11_2916

206. Orotate transport via proton symport (2 H) (periplasm)
   2 H+ [periplasm] + Orotate [periplasm] => 2 H+ [cytosol] + Orotate [cytosol]
   Genes: EKO11_0211

207. Phosphatidate transport via ABC system (n-C12:0, periplasm)
   ATP [cytosol] + H2O [cytosol] + 1,2-didodecanoyl-sn-glycerol 3-phosphate [cytosol] => ADP [cytosol] + H+ [cytosol] + 1,2-didodecanoyl-sn-glycerol 3-phosphate [periplasm] + Phosphate [cytosol]
   Genes: EKO11_2916

208. Phosphatidate transport via ABC system (n-C14:0, periplasm)
   ATP [cytosol] + H2O [cytosol] + 1,2-ditetradecanoyl-sn-glycerol 3-phosphate [cytosol] => ADP [cytosol] + H+ [cytosol] + 1,2-ditetradecanoyl-sn-glycerol 3-phosphate [periplasm] + Phosphate [cytosol]
   Genes: EKO11_2916

209. Phosphatidate transport via ABC system (n-C14:1, periplasm)
   ATP [cytosol] + H2O [cytosol] + 1,2-ditetradec-7-enoyl-sn-glycerol 3-phosphate [cytosol] => ADP [cytosol] + H+ [cytosol] + 1,2-ditetradec-7-enoyl-sn-glycerol 3-phosphate [periplasm] + Phosphate [cytosol]
   Genes: EKO11_2916

210. Phosphatidate transport via ABC system (n-C16:0, periplasm)
   ATP [cytosol] + H2O [cytosol] + 1,2-dihexadecanoyl-sn-glycerol 3-phosphate [cytosol] => ADP [cytosol] + H+ [cytosol] + 1,2-dihexadecanoyl-sn-glycerol 3-phosphate [periplasm] + Phosphate [cytosol]
   Genes: EKO11_2916

211. Phosphatidylglycerol transport via ABC system (n-C12:0, periplasm)
   ATP [cytosol] + H2O [cytosol] + Phosphatidylglycerol (didodecanoyl, n-C12:0) [cytosol] => ADP [cytosol] + H+ [cytosol] + Phosphatidylglycerol (didodecanoyl, n-C12:0) [periplasm] + Phosphate [cytosol]
   Genes: EKO11_2916

212. Phosphatidylglycerol transport via ABC system (n-C14:0, periplasm)
   ATP [cytosol] + H2O [cytosol] + Phosphatidylglycerol (ditetradecanoyl, n-C14:0) [cytosol] => ADP [cytosol] + H+ [cytosol] + Phosphatidylglycerol (ditetradecanoyl, n-C14:0) [periplasm] + Phosphate [cytosol]
   Genes: EKO11_2916

213. Phosphatidylglycerol transport via ABC system (n-C14:1, periplasm)
   ATP [cytosol] + H2O [cytosol] + Phosphatidylglycerol (ditetradec-7-enoyl, n-C14:1) [cytosol] => ADP [cytosol] + H+ [cytosol] + Phosphatidylglycerol (ditetradec-7-enoyl, n-C14:1) [periplasm] + Phosphate [cytosol]
   Genes: EKO11_2916

214. Phosphatidylglycerol transport via ABC system (n-C16:0, periplasm)
   ATP [cytosol] + H2O [cytosol] + Phosphatidylglycerol (dihexadecanoyl, n-C16:0) [cytosol] => ADP [cytosol] + H+ [cytosol] + Phosphatidylglycerol (dihexadecanoyl, n-C16:0) [periplasm] + Phosphate [cytosol]
   Genes: EKO11_2916

215. Phosphatidylglycerol transport via ABC system (n-C16:1, periplasm)
   ATP [cytosol] + H2O [cytosol] + Phosphatidylglycerol (dihexadec-9-enoyl, n-C16:1) [cytosol] => ADP [cytosol] + H+ [cytosol] + Phosphatidylglycerol (dihexadec-9-enoyl, n-C16:1) [periplasm] + Phosphate [cytosol]
   Genes: EKO11_2916

216. Phosphatidate transport via ABC system (n-C16:1, periplasm)
   ATP [cytosol] + H2O [cytosol] + 1,2-dihexadec-9-enoyl-sn-glycerol 3-phosphate [cytosol] => ADP [cytosol] + H+ [cytosol] + 1,2-dihexadec-9-enoyl-sn-glycerol 3-phosphate [periplasm] + Phosphate [cytosol]
   Genes: EKO11_2916

217. Phosphatidate transport via ABC system (n-C18:0, periplasm)
   ATP [cytosol] + H2O [cytosol] + 1,2-dioctadecanoyl-sn-glycerol 3-phosphate [cytosol] => ADP [cytosol] + H+ [cytosol] + 1,2-dioctadecanoyl-sn-glycerol 3-phosphate [periplasm] + Phosphate [cytosol]
   Genes: EKO11_2916

218. Phosphatidylglycerol transport via ABC system (n-C18:0, periplasm)
   ATP [cytosol] + H2O [cytosol] + Phosphatidylglycerol (dioctadecanoyl, n-C18:0) [cytosol] => ADP [cytosol] + H+ [cytosol] + Phosphatidylglycerol (dioctadecanoyl, n-C18:0) [periplasm] + Phosphate [cytosol]
   Genes: EKO11_2916

219. Phosphatidylglycerol transport via ABC system (n-C18:1, periplasm)
   ATP [cytosol] + H2O [cytosol] + Phosphatidylglycerol (dioctadec-11-enoyl, n-C18:1) [cytosol] => ADP [cytosol] + H+ [cytosol] + Phosphatidylglycerol (dioctadec-11-enoyl, n-C18:1) [periplasm] + Phosphate [cytosol]
   Genes: EKO11_2916

220. Phosphatidate transport via ABC system (n-C18:1, periplasm)
   ATP [cytosol] + H2O [cytosol] + 1,2-dioctadec-11-enoyl-sn-glycerol 3-phosphate [cytosol] => ADP [cytosol] + H+ [cytosol] + 1,2-dioctadec-11-enoyl-sn-glycerol 3-phosphate [periplasm] + Phosphate [cytosol]
   Genes: EKO11_2916

221. Phenylacetaldehyde reversible transport via proton symport (periplasm)
   H+ [periplasm] + Phenylacetaldehyde [periplasm] <=> H+ [cytosol] + Phenylacetaldehyde [cytosol]

222. Phosphatidylglycerophosphate transport via ABC system (n-C12:0, periplasm)
   ATP [cytosol] + H2O [cytosol] + Phosphatidylglycerophosphate (didodecanoyl, n-C12:0) [cytosol] => ADP [cytosol] + H+ [cytosol] + Phosphatidylglycerophosphate (didodecanoyl, n-C12:0) [periplasm] + Phosphate [cytosol]
   Genes: EKO11_2916

223. Phosphatidylglycerophosphate transport via ABC system (n-C14:0, periplasm)
   ATP [cytosol] + H2O [cytosol] + Phosphatidylglycerophosphate (ditetradecanoyl, n-C14:0) [cytosol] => ADP [cytosol] + H+ [cytosol] + Phosphatidylglycerophosphate (ditetradecanoyl, n-C14:0) [periplasm] + Phosphate [cytosol]
   Genes: EKO11_2916

224. Phosphatidylglycerophosphate transport via ABC system (n-C14:1, periplasm)
   ATP [cytosol] + H2O [cytosol] + Phosphatidylglycerophosphate (ditetradec-7-enoyl, n-C14:1) [cytosol] => ADP [cytosol] + H+ [cytosol] + Phosphatidylglycerophosphate (ditetradec-7-enoyl, n-C14:1) [periplasm] + Phosphate [cytosol]
   Genes: EKO11_2916

225. Phosphatidylglycerophosphate transport via ABC system (n-C16:0, periplasm)
   ATP [cytosol] + H2O [cytosol] + Phosphatidylglycerophosphate (dihexadecanoyl, n-C16:0) [cytosol] => ADP [cytosol] + H+ [cytosol] + Phosphatidylglycerophosphate (dihexadecanoyl, n-C16:0) [periplasm] + Phosphate [cytosol]
   Genes: EKO11_2916

226. Phosphatidylglycerophosphate transport via ABC system (n-C16:1, periplasm)
   ATP [cytosol] + H2O [cytosol] + Phosphatidylglycerophosphate (dihexadec-9-enoyl, n-C16:1) [cytosol] => ADP [cytosol] + H+ [cytosol] + Phosphatidylglycerophosphate (dihexadec-9-enoyl, n-C16:1) [periplasm] + Phosphate [cytosol]
   Genes: EKO11_2916

227. Phosphatidylglycerophosphate transport via ABC system (n-C18:0, periplasm)
   ATP [cytosol] + H2O [cytosol] + Phosphatidylglycerophosphate (dioctadecanoyl, n-C18:0) [cytosol] => ADP [cytosol] + H+ [cytosol] + Phosphatidylglycerophosphate (dioctadecanoyl, n-C18:0) [periplasm] + Phosphate [cytosol]
   Genes: EKO11_2916

228. Phosphatidylglycerophosphate transport via ABC system (n-C18:1, periplasm)
   ATP [cytosol] + H2O [cytosol] + Phosphatidylglycerophosphate (dioctadec-11-enoyl, n-C18:1) [cytosol] => ADP [cytosol] + H+ [cytosol] + Phosphatidylglycerophosphate (dioctadec-11-enoyl, n-C18:1) [periplasm] + Phosphate [cytosol]
   Genes: EKO11_2916

229. Quinate transport (periplasm)
   Quinate [periplasm] <=> Quinate [cytosol]

230. Pantothenate sodium symporter (periplasm)
   Sodium [periplasm] + (R)-Pantothenate [periplasm] => Sodium [cytosol] + (R)-Pantothenate [cytosol]
   Genes: EKO11_0467

231. Psicoselysine transport via proton symport (periplasm)
   H+ [periplasm] + Psicoselysine [periplasm] => H+ [cytosol] + Psicoselysine [cytosol]
   Genes: EKO11_0374

232. Propanal transport via channel (periplasm)
   Propanal [cytosol] <=> Propanal [periplasm]

233. Na+/Propionate symporter (periplasm)
   Sodium [periplasm] + Propionate (n-C3:0) [periplasm] => Sodium [cytosol] + Propionate (n-C3:0) [cytosol]
   Genes: EKO11_2815

234. Protoheme transport via ABC system (periplasm), EC 3.6.3.41
   ATP [cytosol] + H2O [cytosol] + Protoheme [cytosol] => ADP [cytosol] + H+ [cytosol] + Protoheme [periplasm] + Phosphate [cytosol]
   Genes: EKO11_1555 and EKO11_1556 and EKO11_1557 and EKO11_1558 and EKO11_1559

235. Putrescine transport via ABC system (periplasm), EC 3.6.3.31
   ATP [cytosol] + H2O [cytosol] + Putrescine [periplasm] => ADP [cytosol] + H+ [cytosol] + Phosphate [cytosol] + Putrescine [cytosol]
   Genes: (EKO11_2982 and EKO11_2981 and EKO11_2980 and EKO11_2979) or (EKO11_2708 and EKO11_2709 and EKO11_2710 and EKO11_2711) or (EKO11_2379 and EKO11_2378 and EKO11_2377 and EKO11_2376)

236. Putrescine/ornithine antiporter (periplasm)
   Ornithine [cytosol] + Putrescine [periplasm] <=> Ornithine [periplasm] + Putrescine [cytosol]
   Genes: EKO11_3188

237. Arginine/ornithine antiporter (periplasm)
   L-Arginine [periplasm] + Ornithine [cytosol] <=> L-Arginine [cytosol] + Ornithine [periplasm]
   Genes: EKO11_2172

238. Arginine/agmatine antiport (periplasm)
   Agmatine [cytosol] + L-Arginine [periplasm] <=> Agmatine [periplasm] + L-Arginine [cytosol]
   Genes: EKO11_4204

239. L-arginine transport out via proton antiport (cytoplasm to periplasm)
   L-Arginine [cytosol] + H+ [periplasm] => L-Arginine [periplasm] + H+ [cytosol]
   Genes: EKO11_0809

240. L-arginine transport via ABC system (periplasm), EC 3.6.3.21
   L-Arginine [periplasm] + ATP [cytosol] + H2O [cytosol] => ADP [cytosol] + L-Arginine [cytosol] + H+ [cytosol] + Phosphate [cytosol]
   Genes: (EKO11_1455 and EKO11_1458 and EKO11_1459 and EKO11_1457) or (EKO11_2973 and EKO11_2976 and EKO11_2975 and EKO11_2972 and EKO11_2974)

241. Ornithine transport via ABC system (periplasm), EC 3.6.3.21
   ATP [cytosol] + H2O [cytosol] + Ornithine [periplasm] => ADP [cytosol] + H+ [cytosol] + Ornithine [cytosol] + Phosphate [cytosol]
   Genes: EKO11_1455 and EKO11_1458 and EKO11_1459 and EKO11_1457

242. 3-phenylpropionate transport via proton symport, reversible (periplasm)
   H+ [periplasm] + Phenylpropanoate [periplasm] <=> H+ [cytosol] + Phenylpropanoate [cytosol]
   Genes: EKO11_1197

243. Putrescine transport in via proton symport
   H+ [periplasm] + Putrescine [periplasm] => H+ [cytosol] + Putrescine [cytosol]
   Genes: EKO11_2554 or EKO11_3188

244. Pyridoxamine import
   Pyridoxamine [periplasm] => Pyridoxamine [cytosol]

245. L-phenylalanine reversible transport via proton symport (periplasm)
   H+ [periplasm] + L-Phenylalanine [periplasm] <=> H+ [cytosol] + L-Phenylalanine [cytosol]
   Genes: EKO11_2348 or EKO11_3804 or EKO11_3291

246. L-Prolinylglycine (Pro-Gly) transport via ABC system (periplasm)
   ATP [cytosol] + H2O [cytosol] + L-Prolinylglycine [periplasm] => ADP [cytosol] + H+ [cytosol] + Phosphate [cytosol] + L-Prolinylglycine [cytosol]
   Genes: EKO11_0188 and EKO11_0190 and EKO11_0191 and EKO11_0192 and EKO11_0193

247. Pyridoxine import
   Pyridoxine [periplasm] => Pyridoxine [cytosol]

248. Pyridoxal import
   Pyridoxal [periplasm] => Pyridoxal [cytosol]

249. L-proline transport via ABC system (periplasm)
   ATP [cytosol] + H2O [cytosol] + L-Proline [periplasm] => ADP [cytosol] + H+ [cytosol] + Phosphate [cytosol] + L-Proline [cytosol]
   Genes: EKO11_1094 and EKO11_1093 and EKO11_1092

250. L-proline reversible transport via proton symport (periplasm)
   H+ [periplasm] + L-Proline [periplasm] <=> H+ [cytosol] + L-Proline [cytosol]
   Genes: EKO11_4208

251. Na+/Proline-L symporter (periplasm)
   Sodium [periplasm] + L-Proline [periplasm] => Sodium [cytosol] + L-Proline [cytosol]
   Genes: EKO11_2815

252. D-ribose transport via ABC system (periplasm), EC 3.6.3.17
   ATP [cytosol] + H2O [cytosol] + D-Ribose [periplasm] => ADP [cytosol] + H+ [cytosol] + Phosphate [cytosol] + D-Ribose [cytosol]
   Genes: (EKO11_4080 and EKO11_4083 and EKO11_4082 and EKO11_4081) or (EKO11_4231 and EKO11_4230 and EKO11_4232)

253. D-sorbitol transport via PEP:Pyr PTS (periplasm)
   Phosphoenolpyruvate [cytosol] + D-Sorbitol [periplasm] => Pyruvate [cytosol] + D-Sorbitol 6-phosphate [cytosol]
   Genes: EKO11_1313 and EKO11_1312 and EKO11_1073 and EKO11_1071 and EKO11_1072

254. L-rhamnose transport via proton symport (periplasm)
   H+ [periplasm] + L-Rhamnose [periplasm] => H+ [cytosol] + L-Rhamnose [cytosol]
   Genes: EKO11_4449

255. L-serine reversible transport via proton symport (periplasm)
   H+ [periplasm] + L-Serine [periplasm] <=> H+ [cytosol] + L-Serine [cytosol]
   Genes: EKO11_0972 or EKO11_0601

256. L-serine via sodium symport (periplasm)
   Sodium [periplasm] + L-Serine [periplasm] => Sodium [cytosol] + L-Serine [cytosol]
   Genes: EKO11_0630

257. Shikimate transport in via proton symport (periplasm)
   H+ [periplasm] + Shikimate [periplasm] => H+ [cytosol] + Shikimate [cytosol]
   Genes: EKO11_1797

258. Thiol:disulfide reductase (DsbC)
   Protein disulfide isomerase II (oxidized) [periplasm] + Fused thiol:disulfide interchange protein (reduced) [cytosol] => Protein disulfide isomerase II (reduced) [periplasm] + Fused thiol:disulfide interchange protein (oxidized) [cytosol]
   Genes: EKO11_0838 and EKO11_4182

259. Thiol:disulfide reductase (DsbG)
   Fused thiol:disulfide interchange protein (reduced) [cytosol] + Periplasmic disulfide isomerase/thiol-disulphide oxidase (oxidized) [periplasm] => Fused thiol:disulfide interchange protein (oxidized) [cytosol] + Periplasmic disulfide isomerase/thiol-disulphide oxidase (reduced) [periplasm]
   Genes: EKO11_4182 and EKO11_3260

260. Thymidine transport in via proton symport (periplasm)
   H+ [periplasm] + Thymidine [periplasm] => H+ [cytosol] + Thymidine [cytosol]
   Genes: EKO11_1326 or EKO11_0764

261. Thiamine transport via ABC system (periplasm)
   ATP [cytosol] + H2O [cytosol] + Thiamin [periplasm] => ADP [cytosol] + H+ [cytosol] + Phosphate [cytosol] + Thiamin [cytosol]
   Genes: EKO11_3846 and EKO11_3847 and EKO11_3848

262. Sucrose transport via PEP:Pyr  (periplasm)
   Phosphoenolpyruvate [cytosol] + Sucrose [periplasm] => Pyruvate [cytosol] + Sucrose 6-phosphate [cytosol]
   Genes: EKO11_1311 and EKO11_1300 and EKO11_1313 and EKO11_1312

263. Sulfoacetate transport via ABC system (periplasm)
   ATP [cytosol] + H2O [cytosol] + Sulfoacetate [periplasm] => ADP [cytosol] + H+ [cytosol] + Phosphate [cytosol] + Sulfoacetate [cytosol]
   Genes: EKO11_2894 and EKO11_2897 and EKO11_2896

264. Thymine transport out via proton antiport (periplasm)
   H+ [periplasm] + Thymine [cytosol] => H+ [cytosol] + Thymine [periplasm]

265. D-tartrate transport via proton symport (3 H) (periplasm)
   3 H+ [periplasm] + D-tartrate [periplasm] => 3 H+ [cytosol] + D-tartrate [cytosol]
   Genes: EKO11_4196

266. Taurine transport via ABC system (periplasm), EC 3.6.3.36
   ATP [cytosol] + H2O [cytosol] + Taurine [periplasm] => ADP [cytosol] + H+ [cytosol] + Phosphate [cytosol] + Taurine [cytosol]
   Genes: EKO11_3480 and EKO11_3479 and EKO11_3478

267. Trehalose transport via PEP:Pyr PTS (periplasm), EC 2.7.1.69
   Phosphoenolpyruvate [cytosol] + Trehalose [periplasm] => Pyruvate [cytosol] + Alpha,alpha'-Trehalose 6-phosphate [cytosol]
   Genes: EKO11_1311 and EKO11_1313 and EKO11_1312 and EKO11_4071

268. L-tryptophan reversible transport via proton symport (periplasm)
   H+ [periplasm] + L-Tryptophan [periplasm] <=> H+ [cytosol] + L-Tryptophan [cytosol]
   Genes: EKO11_0555 or EKO11_4640 or EKO11_2348 or EKO11_3804

269. L-tyrosine reversible transport via proton symport (periplasm)
   H+ [periplasm] + L-Tyrosine [periplasm] <=> H+ [cytosol] + L-Tyrosine [cytosol]
   Genes: EKO11_2348 or EKO11_1864 or EKO11_3804 or EKO11_3291

270. Uracil transport in via proton symport (periplasm)
   H+ [periplasm] + Uracil [periplasm] => H+ [cytosol] + Uracil [cytosol]
   Genes: EKO11_1237

271. Uracil transport in via proton symport (periplasm)
   H+ [periplasm] + Uracil [periplasm] <=> H+ [cytosol] + Uracil [cytosol]
   Genes: EKO11_2824

272. Urea transport via facilitate diffusion (periplasm)
   Urea [periplasm] <=> Urea [cytosol]
   Genes: EKO11_4388

273. Uridine transport in via proton symport (periplasm)
   H+ [periplasm] + Uridine [periplasm] => H+ [cytosol] + Uridine [cytosol]
   Genes: EKO11_1326 or EKO11_0764

274. L-valine transport via ABC system (periplasm)
   ATP [cytosol] + H2O [cytosol] + L-Valine [periplasm] => ADP [cytosol] + H+ [cytosol] + Phosphate [cytosol] + L-Valine [cytosol]
   Genes: EKO11_0289 and EKO11_0288 and EKO11_0286 and EKO11_0281 and EKO11_0287

275. L-valine reversible transport via proton symport (periplasm)
   H+ [periplasm] + L-Valine [periplasm] <=> H+ [cytosol] + L-Valine [cytosol]
   Genes: EKO11_3448 or (EKO11_1089 and EKO11_1090)

276. L-xylulose transport in via proton symport (periplasm)
   H+ [periplasm] + L-Xylulose [periplasm] => H+ [cytosol] + L-Xylulose [cytosol]
   Genes: EKO11_0149 and EKO11_0148 and EKO11_0147

277. D-xylose transport via ABC system (periplasm)
   ATP [cytosol] + H2O [cytosol] + D-Xylose [periplasm] => ADP [cytosol] + H+ [cytosol] + Phosphate [cytosol] + D-Xylose [cytosol]
   Genes: EKO11_0160 and EKO11_0159 and EKO11_0158

278. D-xylose transport in via proton symport (periplasm)
   H+ [periplasm] + D-Xylose [periplasm] => H+ [cytosol] + D-Xylose [cytosol]
   Genes: EKO11_4292

279. Xanthine transport in via proton symport (periplasm)
   H+ [periplasm] + Xanthine [periplasm] => H+ [cytosol] + Xanthine [cytosol]
   Genes: EKO11_0068 or EKO11_0849

280. Xanthine reversible transport (periplasm)
   Xanthine [periplasm] <=> Xanthine [cytosol]

281. Hexanoate transport via proton symport, reversible (periplasm)
   H+ [periplasm] + Hexanoate (n-C6:0) [periplasm] <=> H+ [cytosol] + Hexanoate (n-C6:0) [cytosol]

282. 4-hydroxy-L-threonine transport
   4-Hydroxy-L-threonine [periplasm] + H+ [periplasm] <=> 4-Hydroxy-L-threonine [cytosol] + H+ [cytosol]
   Genes: EKO11_0601

283. 1-deoxy-d-xyluose transport
   1-deoxy-D-xylulose [periplasm] + H+ [periplasm] => 1-deoxy-D-xylulose [cytosol] + H+ [cytosol]

284. N-Acetyl-D-galactosamine transport via PEP:Pyr PTS  (periplasm)
   N-Acetyl-D-galactosamine [periplasm] + Phosphoenolpyruvate [cytosol] => N Acetyl D galactosamine 6 phosphate [cytosol] + Pyruvate [cytosol]
   Genes: EKO11_0586 and EKO11_0585 and EKO11_0584 and EKO11_0583 and EKO11_0582

285. L-arabinose transport via ABC system (periplasm), EC 3.6.3.17
   L-Arabinose [periplasm] + ATP [cytosol] + H2O [cytosol] => ADP [cytosol] + L-Arabinose [cytosol] + H+ [cytosol] + Phosphate [cytosol]
   Genes: EKO11_1870 and EKO11_1871 and EKO11_1872

286. L-arabinose transport via proton symport (periplasm)
   L-Arabinose [periplasm] + H+ [periplasm] <=> L-Arabinose [cytosol] + H+ [cytosol]
   Genes: EKO11_0899

287. L-arabinose transport via proton antiport (periplasm)
   L-Arabinose [cytosol] + H+ [periplasm] => L-Arabinose [periplasm] + H+ [cytosol]
   Genes: EKO11_2288

288. Lysine/Cadaverine antiporter (periplasm)
   1,5-Diaminopentane [cytosol] + H+ [periplasm] + L-Lysine [periplasm] => 1,5-Diaminopentane [periplasm] + H+ [cytosol] + L-Lysine [cytosol]
   Genes: EKO11_4186

289. L-lysine transport out via proton antiport (cytoplasm to periplasm)
   H+ [periplasm] + L-Lysine [cytosol] => H+ [cytosol] + L-Lysine [periplasm]
   Genes: EKO11_0809

290. L-lysine transport via ABC system (periplasm), EC 3.6.3.21
   ATP [cytosol] + H2O [cytosol] + L-Lysine [periplasm] => ADP [cytosol] + H+ [cytosol] + L-Lysine [cytosol] + Phosphate [cytosol]
   Genes: EKO11_1455 and EKO11_1458 and EKO11_1459 and EKO11_1457

291. L-lysine transport in via proton symport (periplasm)
   H+ [periplasm] + L-Lysine [periplasm] => H+ [cytosol] + L-Lysine [cytosol]
   Genes: EKO11_1598

292. Citrate transport out via proton antiport (periplasm)
   Citrate [cytosol] + H+ [periplasm] => Citrate [periplasm] + H+ [cytosol]

293. Citrate transport via succinate antiport (periplasm)
   Citrate [periplasm] + Succinate [cytosol] => Citrate [cytosol] + Succinate [periplasm]
   Genes: EKO11_3253

294. Succinate transport via proton symport (2 H) (periplasm)
   2 H+ [periplasm] + Succinate [periplasm] => 2 H+ [cytosol] + Succinate [cytosol]
   Genes: EKO11_0211

295. Succinate:aspartate antiporter (periplasm)
   L-Aspartate [periplasm] + Succinate [cytosol] => L-Aspartate [cytosol] + Succinate [periplasm]
   Genes: EKO11_4180 or EKO11_4196 or EKO11_3244 Closed in the default model.

296. Succintate transport via proton symport (3 H) (periplasm)
   3 H+ [periplasm] + Succinate [periplasm] => 3 H+ [cytosol] + Succinate [cytosol]
   Genes: EKO11_4196 or EKO11_4180

297. Succinate transport out via proton antiport (periplasm)
   H+ [periplasm] + Succinate [cytosol] => H+ [cytosol] + Succinate [periplasm]

298. Tartrate/succinate antiporter (periplasm)
   Succinate [cytosol] + L-tartrate [periplasm] <=> Succinate [periplasm] + L-tartrate [cytosol]
   Genes: EKO11_0655

299. Succinate:fumarate antiporter (periplasm)
   Fumarate [periplasm] + Succinate [cytosol] => Fumarate [cytosol] + Succinate [periplasm]
   Genes: EKO11_4196 or EKO11_3244 or EKO11_4180 Closed in the default model.

300. Succinate:malate antiporter (periplasm)
   L-Malate [periplasm] + Succinate [cytosol] => L-Malate [cytosol] + Succinate [periplasm]
   Genes: EKO11_4180 or EKO11_4196 or EKO11_3244 Closed in the default model.

301. L-malate transport out via proton antiport (periplasm)
   H+ [periplasm] + L-Malate [cytosol] => H+ [cytosol] + L-Malate [periplasm]

302. Malate transport via proton symport (2 H) (periplasm)
   2 H+ [periplasm] + L-Malate [periplasm] => 2 H+ [cytosol] + L-Malate [cytosol]
   Genes: EKO11_0211

303. Malate transport via proton symport (3 H) (periplasm)
   3 H+ [periplasm] + L-Malate [periplasm] => 3 H+ [cytosol] + L-Malate [cytosol]
   Genes: EKO11_4196 or EKO11_4180

304. Succinate:D-tartrate antiporter (periplasm)
   Succinate [cytosol] + D-tartrate [periplasm] => Succinate [periplasm] + D-tartrate [cytosol]
   Genes: EKO11_4196 Closed in the default model.

305. D-carnitine transport via ABC system (periplasm)
   ATP [cytosol] + D-Carnitine [periplasm] + H2O [cytosol] => ADP [cytosol] + D-Carnitine [cytosol] + H+ [cytosol] + Phosphate [cytosol]
   Genes: EKO11_1094 and EKO11_1093 and EKO11_1092

306. D-carnitine outward transport (H+ antiport)
   D-Carnitine [periplasm] + H+ [periplasm] <=> D-Carnitine [cytosol] + H+ [cytosol]
   Genes: EKO11_4208

307. L-carnitine/D-carnitine antiporter (periplasm)
   D-Carnitine [cytosol] + L-Carnitine [periplasm] => D-Carnitine [periplasm] + L-Carnitine [cytosol]
   Genes: EKO11_3872

308. L-cysteine export via ABC system (cytoplasm to periplasm), EC 3.6.3.21
   ATP [cytosol] + L-Cysteine [cytosol] + H2O [cytosol] => ADP [cytosol] + L-Cysteine [periplasm] + H+ [cytosol] + Phosphate [cytosol]
   Genes: EKO11_2951 and EKO11_2950

309. L-cysteine uptake via ABC system (periplasm), EC 3.6.3.21
   ATP [cytosol] + L-Cysteine [periplasm] + H2O [cytosol] => ADP [cytosol] + L-Cysteine [cytosol] + H+ [cytosol] + Phosphate [cytosol]

310. L-cysteine export via facilitated transport
   L-Cysteine [cytosol] => L-Cysteine [periplasm]
   Genes: EKO11_1155 or EKO11_2277

311. Formate transport via proton symport (uptake only, periplasm)
   Formate [periplasm] + H+ [periplasm] => Formate [cytosol] + H+ [cytosol]
   Genes: EKO11_1242

312. Formate transport via diffusion (cytoplasm to periplasm)
   Formate [cytosol] => Formate [periplasm]
   Genes: EKO11_1242

313. Glutathione export via ABC system (cytoplasm to periplasm)
   ATP [cytosol] + Reduced glutathione [cytosol] + H2O [cytosol] => ADP [cytosol] + Reduced glutathione [periplasm] + H+ [cytosol] + Phosphate [cytosol]
   Genes: EKO11_2951 and EKO11_2950

314. Reduced glutathione via ABC system (periplasm)
   ATP [cytosol] + Reduced glutathione [periplasm] + H2O [cytosol] => ADP [cytosol] + Reduced glutathione [cytosol] + H+ [cytosol] + Phosphate [cytosol]
   Genes: EKO11_3056 and EKO11_3055 and EKO11_3054 and EKO11_3053

315. Indole transport via proton symport, irreversible (periplasm)
   H+ [cytosol] + Indole [cytosol] => H+ [periplasm] + Indole [periplasm]
   Genes: (EKO11_0460 and EKO11_0226) and EKO11_0683

316. Indole transport via proton symport, reversible (periplasm)
   H+ [periplasm] + Indole [periplasm] <=> H+ [cytosol] + Indole [cytosol]
   Genes: EKO11_0555

317. Melibiose transport in via symport (periplasm)
   H+ [periplasm] + Melibiose [periplasm] => H+ [cytosol] + Melibiose [cytosol]
   Genes: EKO11_4199

318. Melibiose transport in via antiport (periplasm)
   H+ [periplasm] + Melibiose [cytosol] => H+ [cytosol] + Melibiose [periplasm]
   Genes: EKO11_2288

319. Lactose transport via proton aniport (periplasm)
   H+ [periplasm] + Lactose [cytosol] => H+ [cytosol] + Lactose [periplasm]
   Genes: EKO11_1584 or EKO11_3843 or EKO11_2288

320. Lactose transport via proton symport (periplasm)
   H+ [periplasm] + Lactose [periplasm] <=> H+ [cytosol] + Lactose [cytosol]
   Genes: EKO11_3499

321. Spermidine transport via ABC system (periplasm), EC 3.6.3.31
   ATP [cytosol] + H2O [cytosol] + Spermidine [periplasm] => ADP [cytosol] + H+ [cytosol] + Phosphate [cytosol] + Spermidine [cytosol]
   Genes: (EKO11_2708 and EKO11_2709 and EKO11_2710 and EKO11_2711) or (EKO11_2379 and EKO11_2378 and EKO11_2377 and EKO11_2376)

322. Spermidine transport out via proton antiport (periplasm)
   H+ [periplasm] + Spermidine [cytosol] => H+ [cytosol] + Spermidine [periplasm]
   Genes: EKO11_2179 and EKO11_2178

323. L-threonine transport via ABC system (periplasm)
   ATP [cytosol] + H2O [cytosol] + L-Threonine [periplasm] => ADP [cytosol] + H+ [cytosol] + Phosphate [cytosol] + L-Threonine [cytosol]
   Genes: EKO11_0289 and EKO11_0288 and EKO11_0286 and EKO11_0281 and EKO11_0287

324. L-threonine efflux transport via proton antiport (periplasm)
   H+ [periplasm] + L-Threonine [cytosol] => H+ [cytosol] + L-Threonine [periplasm]
   Genes: EKO11_3073 or EKO11_4534

325. L-threonine reversible transport via proton symport (periplasm)
   H+ [periplasm] + L-Threonine [periplasm] <=> H+ [cytosol] + L-Threonine [cytosol]
   Genes: EKO11_0601

326. L-threonine  via sodium symport (periplasm)
   Sodium [periplasm] + L-Threonine [periplasm] => Sodium [cytosol] + L-Threonine [cytosol]
   Genes: EKO11_0630

327. D-arabinose transport via proton symport (periplasm)
   D Arabinose [periplasm] + H+ [periplasm] <=> D Arabinose [cytosol] + H+ [cytosol]
   Genes: EKO11_0899

328. D-arabinose transport via proton antiport (periplasm)
   D Arabinose [cytosol] + H+ [periplasm] => D Arabinose [periplasm] + H+ [cytosol]
   Genes: EKO11_2288

329. D-arabinose transport via ABC system (periplasm)
   D Arabinose [periplasm] + ATP [cytosol] + H2O [cytosol] => ADP [cytosol] + D Arabinose [cytosol] + H+ [cytosol] + Phosphate [cytosol]
   Genes: EKO11_1870 and EKO11_1871 and EKO11_1872